Organism: Burkholderia orbicola (strain MC0-3)

Sub-pathway: glycine from L-threonine
Step 1 of 2: L-threonine 3-dehydrogenase, gene tdh (Bcenmc03_4535), UniProt B1K269, EC 1.1.1.103
  L-threonine + NAD(+) = (2S)-2-amino-3-oxobutanoate + NADH + H(+) [RHEA:13161]
  Cofactors: Zn(2+)
  Location: Cytoplasm
  Evidence for the pathway: by sequence model

Pathway: L-threonine degradation via oxydo-reductase pathway (amino-acid degradation) in Burkholderia orbicola (strain MC0-3).
